eseroline
Rattus norvegicus, Comparative Toxicogenomics Database, MeSH C022594

Eseroline results in decreased activity of protein:
- Ache (PMID 8961166)

Effects on cell and tissue processes:
- eseroline affects micturition, in Urinary Bladder (PMID 2565272)
- Naloxone inhibits the reaction [eseroline affects micturition], in Urinary Bladder (PMID 2565272)
- eseroline results in increased positive regulation of neuron death, in Neurons, Cell Line, Tumor (PMID 2251681)
